Complex: KISS1R-TACR2 complex
Species: Homo sapiens
Database: CORUM
Functions: G protein-coupled receptor signaling pathway
Cell line: GT1-7 cells
Purification: bioluminescence resonance energy transfer
Reference: PMID 33539880

Subunits (2):
- KISS1R (KISS1 receptor): KiSS-1 receptor
- TACR2 (tachykinin receptor 2): Substance-K receptor
